CACYBP (Homo sapiens): relations recorded in Comparative Toxicogenomics Database
Gene-to-gene relations here were derived automatically, often by joining two papers through a shared chemical. They need not mean that one gene acts on the other.

CACYBP has its expression controlled by FGF2 [PMID 37664457]; PARG [PMID 25628927]; PIK3CA [PMID 20453058].
CACYBP has its state changed by AQP7 [PMID 11972053, 32406909]; AQP9 [PMID 11972053, 19341753, 32406909]; AS3MT [PMID 28537708, 32406909]; CTSL [PMID 23968587, 32406909]; GSTO1 [PMID 16930657, 32406909]; OGA; PNP [PMID 12928150, 19248796, 32406909]; SLCO1B1 [PMID 16479312, 32406909].
CACYBP is affected by 17beta-estradiol [PMID 20106945]; 3,3',5,5'-tetrabromobisphenol A [PMID 30098271]; Arsenic [PMID 32525701]; Bisphenol B [PMID 34186270]; CGP 52608 [PMID 28238834]; Copper [PMID 20971185, 24690739]; FR900359 [PMID 37730182]; N(alpha)-methyl-L-tryptophan [PMID 31054353]; Resveratrol [PMID 19167446]; Silver [PMID 26014281]; Zinc deficiency [PMID 18593933]; acrolein [PMID 32845096]; acrylamide [PMID 32763439]; aflatoxin B1 [PMID 27153756]; all-trans-retinoic acid [PMID 33167477]; arsenite(3-) [PMID 32406909]; benzo[a]pyrene [PMID 19770486, 21569818, 21839799, 25628927, 27901495, 32234424]; bisphenol A [PMID 29275510, 33221593, 37567409]; bisphenol F [PMID 34186270]; cadmium atom [PMID 16440303]; cadmium dichloride [PMID 16440303]; cadmium sulfate [PMID 12064557, 14676411, 21783983]; caffeine [PMID 35688186]; cannabidiol [PMID 27918106]; celastrol [PMID 17010675].
CACYBP is affected by cisplatin [PMID 21858171]; cobalt dichloride [PMID 19376846]; copper(II) sulfate [PMID 19549813]; coumestrol [PMID 19167446]; crocidolite asbestos [PMID 25351596]; cyclosporin A [PMID 20106945, 25562108]; daidzein [PMID 27424125]; daidzein 7-O-beta-D-glucoside [PMID 27424125]; diethylstilbestrol [PMID 36621641]; disulfiram [PMID 24690739]; enzyme inhibitor [PMID 23301498]; gedunin [PMID 17010675]; genistein [PMID 27424125]; genistein 7-O-beta-D-glucoside [PMID 27424125]; glycitein [PMID 27424125]; glycitin [PMID 27424125]; hydrogen peroxide [PMID 20044591]; isobutanol [PMID 29432896]; ivermectin [PMID 32959892]; methylisothiazolinone [PMID 31629900]; okadaic acid [PMID 19397276]; ozone [PMID 32845096]; paracetamol [PMID 21420995]; paraquat [PMID 28619522]; piroxicam [PMID 21858171].
CACYBP is affected by quercetin [PMID 21632981]; ribonucleotide; silicon dioxide [PMID 25351596]; sodium arsenite [PMID 29301061]; trichostatin A [PMID 24935251, 28542535]; valproic acid [PMID 17292431, 24935251, 25979313, 29154799].
CACYBP is in a complex with G3BP1; RORA.